sucrose-2-(2-methyl)butyryl-4-(2-methyl)butyryl-3-(4-methyl)pentanoate (cpd34406) in ModelSEED biochemistry

formula C28H48O14, charge 0, mass 608.679; SMILES CCC(C)C(=O)O[C@H]1[C@@H](O[C@]2(CO)O[C@H](CO)[C@@H](O)[C@@H]2O)O[C@H](CO)[C@@H](OC(=O)C(C)CC)[C@@H]1OC(=O)CCC(C)C; InChIKey FODZPEXOKQMZLX-LTOLBOEQSA-N

Synonyms: 2,4-di(2-methyl)butanoyl-3-(4-methyl)pentanoyl-sucrose

MetaCyc CPD-20294

Consumed in:
- Isobutyryl-CoA + sucrose-2-(2-methyl)butyryl-4-(2-methyl)butyryl-3-(4-methyl)pentanoate <=> CoA + sucrose-2-(2-methyl)butyryl-4-(2-methyl)butyryl-3-(4-methyl)pentanoyl-6-isobutyrate (rxn58953)
- 2-Methylbutyryl-CoA + sucrose-2-(2-methyl)butyryl-4-(2-methyl)butyryl-3-(4-methyl)pentanoate <=> CoA + sucrose-2-(2-methyl)butyryl-4-(2-methyl)butyryl-3-(4-methyl)pentanoyl-6-(2-methyl)butyrate (rxn60689)